MNXR118708: reaction in the MetaNetX namespace

Reaction: S-adenosyl-L-homocysteine + H(+) + 2-(methylsulfanyl)-N6-prenyladenosine37 in tRNA = S-adenosyl-L-methionine + N6-(3-methylbut-2-en-1-yl)-2-thioadenosine37 in tRNA
Mass and charge balanced.

The same reaction in each source database:
- MetaCyc RXN-14481: S-adenosyl-L-methionine + N6-(3-methylbut-2-en-1-yl)-2-thioadenosine37 in tRNA => 2-(methylsulfanyl)-N6-prenyladenosine37 in tRNA + S-adenosyl-L-homocysteine + H+
- ModelSEED rxn40904: S-Adenosyl-L-methionine + 2-sulfanyl-N6-dimethylallyladenosine37 in tRNA = S-Adenosyl-homocysteine + H+ + ms2i6A
